Caption: (A) The two-compartment model of the glutamate–glutamine cycle between neurons and astrocytes. The main routes of 13C labels are shown: from glucose to pyruvate/lactate through glycolysis, the anaplerotic pathway at astrocytic oxaloacetate, astrocytic and neuronal tricarboxylic acid cycles and the glutamate–glutamine cycle. Released neurotransmitter glutamate is transported from the synaptic cleft to surrounding glial end processes. Once in the astrocytes glutamate is converted to glutamine by glutamine synthetase. Glutamine is released by the astrocytes, transported into the neurons, and converted to glutamate by phosphate-activated glutaminase which completes the cycle. Asp, aspartate; Glc, glucose; Gln, glutamine; Glu, glutamate; α-KG, α-ketoglutarate; Lac, lactate; OAA, oxaloacetate; Pyr, pyruvate; TCA, tricarboxylic acid cycle; Vcyc, glutamate–glutamine cycling rate; Vdil(Gln), astroglial dilution flux rate. See for more details on this two-compartment metabolic model. (B) The simplified two-compartment model in which all 13C labels flow from pyruvate/lactate to neuronal glutamate, which is in exchange with astrocytic glutamine. This simplified model represents the dominant metabolic pathways for the trafficking of 13C labels when [1-13C] or [1,6-13C2]glucose infusion is used to introduce exogenous 13C labels into the brain. That is, most labels flow from pyruvate C3 to neuronal glutamate C4 and then to astrocytic glutamine C4. In both (A, B), the astrocytic dilution flux was explicitly added at the level of glutamine.
Paper: Determination of the glutamate–glutamine cycling flux using two-compartment dynamic metabolic modeling is sensitive to astroglial dilution. Jun Shen, et al. J Cereb Blood Flow Metab. ;29(1):108-118. PMC2613170, F1
Pathway figure: The two-compartment model of the glutamate–glutamine cycle between neurons and astrocytes
